Class: catalytic receptor

Ligands:
Endogenous: thymic stromal lymphopoietin [TSLP] (agonist; human)

Target: Thymic stromal lymphopoietin receptor
Family: IL-2 receptor family
Subunits: Interleukin-7 receptor subunit α|Cytokine receptor-like factor 2